Reaction: PMF (MNXM01) [side 1] + PSII reaction center P680 (MNXM1093508) [side 2] + Third oxidation state of the cluster of manganese atoms in the Photosystem II (MNXM1094106) [side 2] = PMF (MNXM01) [side 2] + Positive charged reaction centre of the Photosystem II (MNXM1093510) [side 2] + Second oxidation state of the cluster of manganese atoms in the Photosystem II (MNXM1094105) [side 2]
Not balanced or not checked. Transport between compartments.
Compounds:
- PMF (MNXM01; mnx:PMF), H, charge 1, SMILES [H+]
- PSII reaction center P680 (MNXM1093508; biggM:p680)
- Third oxidation state of the cluster of manganese atoms in the Photosystem II (MNXM1094106; biggM:s3)
- Positive charged reaction centre of the Photosystem II (MNXM1093510; biggM:p680p)
- Second oxidation state of the cluster of manganese atoms in the Photosystem II (MNXM1094105; biggM:s2)

The same reaction in each source database:
- BiGG: H+ [lysosome] + PSII reaction center P680 [u] + Third oxidation state of the cluster of manganese atoms in the Photosystem II [u] = Positive charged reaction centre of the Photosystem II [u] + Second oxidation state of the cluster of manganese atoms in the Photosystem II [u]

Names: Oxygen evolving complex (step 3)

Source identifiers: BiGG OECc
MetaNetX MNXR160167
